EC 3.6.1.5: apyrase (BRENDA) (part 2 of 9)
Reaction: a nucleoside 5'-diphosphate + H2O = a nucleoside 5'-phosphate + phosphate

Protein in Homo sapiens: studied in [Knowles 1983, Kaczmarek 1996, Valenzuela 1996, Kettlun 1994, Murphy 2002, Leal 2005, Uccelletti 2008, Ji 2017]; hLALP70 and the splice variant hLALP70v [Biederbick 2000]; ENTPD7 (Q9NQZ7) [Shi 2001]; recombinant enzyme [Haller 2006]; ENTPD2 (Q9Y5L3) [Chiang 2008, Ho 2013]; ENTPD3 (O75355) [Syed 2013]; CANT1 (Q8WVQ1) [Rooklin 2012]; ENTPD8 (Q5MY95) [Pelletier 2017]; ENTPD3 (O75355), ENTPD1 (P49961), ENTPD8 (Q5MY95), ENTPD2 (Q9Y5L3) [Fiene 2015, Lee 2018]; ENTPD1 (P49961) [Roberts 2017]
Natural substrates and products in Homo sapiens: ADP + H2O -> AMP + phosphate [Knowles 1983, Biederbick 2000, Kaczmarek 1996, Valenzuela 1996, Kettlun 1994, Fiene 2015, Ji 2017, Roberts 2017]; ATP + 2 H2O -> AMP + 2 phosphate [Knowles 1983, Biederbick 2000, Kaczmarek 1996, Chiang 2008, Uccelletti 2008, Syed 2013]; ATP + 2 H2O -> AMP + 2 phosphate (inhibition of platelet aggregation in the placenta) [Valenzuela 1996, Kettlun 1994]; ATP + 2 H2O -> AMP + 2 phosphate (regulation of extracellular ATP-level) [Valenzuela 1996]; ADP + 2 H2O -> adenosine + 2 phosphate [Uccelletti 2008]; GDP + H2O -> GMP + phosphate [Uccelletti 2008]; a ribonucleoside 5'-triphosphate + H2O -> a ribonucleoside 5'-phosphate + 2 phosphate + 2 H+ [Pelletier 2017]; ADP + H2O -> AMP + phosphate (very low activity) [Fiene 2015]; ATP + 2 H2O => AMP + 2 phosphate (ATP is hydrolyzed by NTPDase1 via ADP to AMP, without significant release of ADP) [Fiene 2015]; ATP + H2O -> ADP + phosphate [Fiene 2015, Ji 2017, Roberts 2017]; ATP + 2 H2O -> AMP + 2 phosphate (overall reaction) [Ji 2017, Roberts 2017]
Substrates and products in Homo sapiens: CTP + 2 H2O -> CMP + 2 phosphate [Knowles 1983, Valenzuela 1996, Kettlun 1994]; GTP + 2 H2O -> GMP + 2 phosphate [Knowles 1983, Valenzuela 1996, Kettlun 1994]; neglible hydrolysis of AMP [Knowles 1983, Biederbick 2000, Valenzuela 1996]; UDP + H2O -> UMP + phosphate [Knowles 1983, Valenzuela 1996, Kettlun 1994]; UTP + 2 H2O -> UMP + 2 phosphate [Knowles 1983, Valenzuela 1996, Kettlun 1994]; CDP + H2O -> CMP + phosphate (high enzyme activity by hLALP70v) [Biederbick 2000]; CTP + 2 H2O -> CMP + 2 phosphate (highest enzyme activity by hLALP70v) [Biederbick 2000]; GTP + 2 H2O -> GMP + 2 phosphate (hLALP70v) [Biederbick 2000]; TTP + 2 H2O -> TMP + 2 phosphate (high enzyme activity by hLALP70) [Biederbick 2000]; UDP + H2O -> UMP + phosphate (hLALP70v) [Biederbick 2000]; UTP + 2 H2O -> UMP + 2 phosphate (highest enzyme activity by hLALP70) [Biederbick 2000]; ATP + 2 H2O -> AMP + 2 phosphate [Valenzuela 1996, Kettlun 1994, Shi 2001, Leal 2005]; CDP + H2O -> CMP + phosphate [Valenzuela 1996, Kettlun 1994]; GDP + H2O -> GMP + phosphate (best substrate) [Valenzuela 1996]; TTP + 2 H2O -> TMP + 2 phosphate [Valenzuela 1996, Kettlun 1994]; GDP + H2O -> GMP + phosphate [Kettlun 1994, Rooklin 2012]; TDP + H2O -> TMP + phosphate [Kettlun 1994]; CTP + 2 H2O -> CMP + 2 phosphate (UTP, GTP and CTP are preferred substrates) [Shi 2001]; GTP + 2 H2O -> GMP + 2 phosphate (UTP, GTP and CTP are preferred substrates) [Shi 2001]; UTP + 2 H2O -> UMP + 2 phosphate (UTP, GTP and CTP are preferred substrates) [Shi 2001]; ADP + H2O -> AMP + phosphate (97% of the activity with ATP) [Leal 2005]; GDP + H2O -> GMP + phosphate (35% of the activity with ATP) [Leal 2005]; GTP + 2 H2O -> GMP + 2 phosphate (37% of the activity with ATP) [Leal 2005]; only one enzymatic site is responsible for hydrolysis of both ATP and ADP [Leal 2005]; UDP + H2O -> UMP + phosphate (18% of the activity with ATP) [Leal 2005]; UTP + 2 H2O -> UMP + 2 phosphate (40% of the activity with ATP) [Leal 2005]; APY-1 has also NDPase activity [Uccelletti 2008]; UDP + 2 H2O -> uridine + 2 phosphate [Uccelletti 2008]; ATP + H2O -> ADP + phosphate (product: in the presence of NTPDase2, extracellular ATP is hydrolyzed and converted into ADP. Knocking down NTPDase2 expression using siRNA or inhibiting NTPDases activity with ARL 67156 simultaneously reduces ATP hydrolysis and ADP formation. The amount of generated ADP is proportional to the amount of ATP hydrolyzed in all treatments) [Ho 2013]; development of a sensitive, reproducible method, a fluorescence polarization immunoassay, which allows the detection of NTPDase activity with its natural substrat, with fluorescence polarization (FP) readout. The methodology is generally applicable for ADP-, AMP- or GMP-producing enzymes. It enables the direct detection of the enzymatic reaction product ADP when using ATP as a substrate (for NTPDase2, NTPDase3, and NTPDase8) or of AMP upon using ADP as a substrate (for NTPDase1), evaluation and validation, overview [Fiene 2015]
Substrates and products in Homo sapiens: isozymes NTPDase2 hydrolyzes ATP to ADP, which is released from the enzyme. NTPDase2 shows much higher preference for ATP over ADP, and therefore produces ADP as its main product. Development of a sensitive, reproducible method, a fluorescence polarization immunoassay, which allows the detection of NTPDase activity with its natural substrat, with fluorescence polarization (FP) readout. The methodology is generally applicable for ADP-, AMP- or GMP-producing enzymes. It enables the direct detection of the enzymatic reaction product ADP when using ATP as a substrate (for NTPDase2, NTPDase3, and NTPDase8) or of AMP upon using ADP as a substrate (for NTPDase1), evaluation and validation, overview [Fiene 2015]; isozymes NTPDase3 and -8 hydrolyze ATP to ADP, which is released from the enzyme, and ADP is subsequently hydrolyzed to AMP. Development of a sensitive, reproducible method, a fluorescence polarization immunoassay, which allows the detection of NTPDase activity with its natural substrat, with fluorescence polarization (FP) readout. The methodology is generally applicable for ADP-, AMP- or GMP-producing enzymes. It enables the direct detection of the enzymatic reaction product ADP when using ATP as a substrate (for NTPDase2, NTPDase3, and NTPDase8) or of AMP upon using ADP as a substrate (for NTPDase1), evaluation and validation, overview [Fiene 2015]; isozymes NTPDase3 and -8 hydrolyze ATP to ADP, which is released from the enzyme, and ADP is subsequently hydrolyzed to AMP. Development of a sensitive, reproducible method, a fluorescence polarization immunoassay, which allows the detection of NTPDase activity with its natural substrate, with fluorescence polarization (FP) readout. The methodology is generally applicable for ADP-, AMP- or GMP-producing enzymes. It enables the direct detection of the enzymatic reaction product ADP when using ATP as a substrate (for NTPDase2, NTPDase3, and NTPDase8) or of AMP upon using ADP as a substrate (for NTPDase1), evaluation and validation, overview [Fiene 2015]; N-[5-[4-carboxy-3-(3-oxo-9,9a-dihydro-3H-xanthen-9-yl)benzamido]pentyl]adenosine 5'-triphosphate + H2O => N-[5-[4-carboxy-3-(3-oxo-9,9a-dihydro-3H-xanthen-9-yl)benzamido]pentyl]adenosine 5'-phosphate + diphosphate (developement of a selective and highly sensitive capillary electrophoresis (CE) assay using a fluorescent CD39 substrate, a fluorescein-labelled ATP, i.e. N-[5-[4-carboxy-3-(3-oxo-9,9a-dihydro-3H-xanthen-9-yl)benzamido]pentyl]adenosine 5'-triphosphate that is converted to its AMP derivative (N-[5-[4-carboxy-3-(3-oxo-9,9a-dihydro-3H-xanthen-9-yl)benzamido]pentyl]adenosine 5'-phosphate). To accelerate the assays, a two-directional (forward and reverse) CE system is implemented using 96-well plates, which is suitable for the screening of compound libraries. Achievement of a large enhancement in sensitivity as compared to previous methods (e.g. malachite-green assay: 1000000fold, CE-UV assay: 500000fold, fluorescence polarization immunoassay: 12500fold). The assay is validated by performing inhibition assays with several standard CD39 inhibitors. N-[5-[4-carboxy-3-(3-oxo-9,9a-dihydro-3H-xanthen-9-yl)benzamido]pentyl]adenosine 5'-triphosphate is preferably hydrolyzed by CD39 as compared to other ectonucleotidases) [Lee 2018]
Substrates and products in Homo sapiens: N-[5-[4-carboxy-3-(3-oxo-9,9a-dihydro-3H-xanthen-9-yl)benzamido]pentyl]adenosine 5'-triphosphate + H2O => N-[5-[4-carboxy-3-(3-oxo-9,9a-dihydro-3H-xanthen-9-yl)benzamido]pentyl]adenosine 5'-phosphate + diphosphate (i.e. PSB-170621A, developement of a selective and highly sensitive capillary electrophoresis (CE) assay using a fluorescent CD39 substrate, a fluorescein-labelled ATP, i.e. N-[5-[4-carboxy-3-(3-oxo-9,9a-dihydro-3H-xanthen-9-yl)benzamido]pentyl]adenosine 5'-triphosphate that is converted to its AMP derivative (N-[5-[4-carboxy-3-(3-oxo-9,9a-dihydro-3H-xanthen-9-yl)benzamido]pentyl]adenosine 5'-phosphate). To accelerate the assays, a two-directional (forward and reverse) CE system is implemented using 96-well plates, which is suitable for the screening of compound libraries. Achievement of a large enhancement in sensitivity as compared to previous methods (e.g. malachite-green assay: 1000000fold, CE-UV assay: 500000fold, fluorescence polarization immunoassay: 12500fold). The assay is validated by performing inhibition assays with several standard CD39 inhibitors. N-[5-[4-carboxy-3-(3-oxo-9,9a-dihydro-3H-xanthen-9-yl)benzamido]pentyl]adenosine 5'-triphosphate is preferably hydrolyzed by CD39 as compared to other ectonucleotidases) [Lee 2018]
Metals and ions in Homo sapiens: Ca2+ (either Mg2+ or Ca2+ required for activity) [Knowles 1983, Biederbick 2000]; Mg2+ (either Mg2+ or Ca2+ required for activity) [Knowles 1983, Biederbick 2000]; Mn2+ [Knowles 1983]; Ca2+ (hLALP70v either Md2+ or Ca2+ dependent) [Biederbick 2000]; Ca2+ (hLALP70 prefers Ca2+ to Mg2+) [Biederbick 2000]; Mg2+ (hLALP70v either Mg2+ or Ca2+ required for activity) [Biederbick 2000]; Ca2+ (maximum activity at 0.5 mM) [Kettlun 1994]; Ca2+ (Ca2+ preferred to Mg2+) [Kettlun 1994]; Mg2+ (Mg2+ preferred to Mn2+) [Kettlun 1994]; Mn2+ (preferred to Zn2+) [Kettlun 1994]; Zn2+ (preferred to Co2+) [Kettlun 1994]; Ca2+ (absolute requirement) [Shi 2001]; Ca2+ (activates, required) [Chiang 2008]; Mg2+ (activates, required) [Chiang 2008]; Ca2+ (activates) [Uccelletti 2008]; Mg2+ (activates) [Uccelletti 2008]; Mn2+ (activates) [Uccelletti 2008]; Ca2+ (dependent on) [Rooklin 2012]; Ca2+ (required) [Fiene 2015, Ji 2017]; Mg2+ (required) [Fiene 2015]
Inhibitors (-) in Homo sapiens: fluoride [Knowles 1983]; N3- [Knowles 1983]; not being altered by P-type, F-type or V-type NTPase inhibitors [Biederbick 2000]; EDTA [Kaczmarek 1996, Kettlun 1994]; no inhibition by ouabain [Kaczmarek 1996, Valenzuela 1996]; NaN3 (60% inhibition) [Kaczmarek 1996]; CDTA [Kettlun 1994]; dicylcohexylcarbodiimid (DCCD, slightly inhibited) [Kettlun 1994]; EGTA [Kettlun 1994]; no inhibition by Ap5A; no inhibition by ouabain [Kettlun 1994]; orthovanadate [Kettlun 1994]; not inhibitory: N-ethylmaleimide, iodoacetamide, iodoacetic acid [Murphy 2002]; p-chloromercuriphenylsulfonic acid 1 mM, 56% of inhibition [Murphy 2002]; p-hydroxymercuribenzoate 1 mM, 35% of inhibition [Murphy 2002]; not inhibitory: P1,P5-di(adenosine-5)pentaphosphate, ouabain, levamisole, oligomycin, N-ethylmaleimide, sodium azide [Leal 2005]; orthovanadate (hydrolysis of ADP) [Leal 2005]; Sodium azide (hydrolysis of both ATP and ADP) [Leal 2005]; Sodium fluoride (20 mM, 50% residual ATPase activity, 56% residual ADPase activity) [Leal 2005]; suramin (0.3 mM, 44% residual ATPase activity, 63% residual ADPase activity) [Leal 2005]; Trifluoperazine (0.2 mM, 31% residual ATPase activity, 61% residual ADPase activity) [Leal 2005]; detergent NP-40 (at low concentration inhibition of the membrane-bound enzyme, not of the soluble enzyme) [Chiang 2008]; the enzyme shows substrate inhibition [Chiang 2008]; ARL 67156 (selective inhibitor) [Syed 2013]; ARL 67156 (knocking down NTPDase2 expression using siRNA or inhibiting NTPDases activity with ARL 67156 simultaneously reduces ATP hydrolysis and ADP formation) [Ho 2013]; 1-amino-4-[(naphthalen-1-yl)amino]-9,10-dioxo-9,10-dihydroanthracene-2-sulfonic acid (PSB-06126, an anthraquinone derivative, competitive mechanism of inhibition) [Fiene 2015]; identification of subtype-selective inhibitors, and development of a sensitive, reproducible method, a fluorescence polarization immunoassay, which allows the detection of NTPDase activity with its natural substrat, with fluorescence polarization (FP) readout, for inhibitor screening. Methods comparisons, overview. The evaluated methodology is generally applicable for ADP-, AMP- or GMP-producing enzymes. It enables the direct detection of the enzymatic reaction product ADP when using ATP as a substrate (for NTPDase2, NTPDase3, and NTPDase8) or of AMP upon using ADP as a substrate (for NTPDase1); identification of subtype-selective inhibitors, and development of a sensitive, reproducible method, a fluorescence polarization immunoassay, which allows the detection of NTPDase activity with its natural substrat, with fluorescence polarization (FP) readout, for inhibitor screening. Methods comparisons, overview. The evaluated methodology is generally applicable for ADP-, AMP- or GMP-producing enzymes. It enables the direct detection of the enzymatic reaction product ADP when using ATP as a substrate (for NTPDase2, NTPDase3, and NTPDase8) or of AMP upon using ADP as a substrate (for NTPDase1); identification of subtype-selective inhibitors, and development of a sensitive, reproducible method, a fluorescence polarization immunoassay, which allows the detection of NTPDase activity with its natural substrat, with fluorescence polarization (FP) readout, for inhibitor screening. Methods comparisons, overview. The evaluated methodology is generally applicable for ADP-, AMP- or GMP-producing enzymes. It enables the direct detection of the enzymatic reaction product ADP when using ATP as a substrate (for NTPDase2, NTPDase3, and NTPDase8) or of AMP upon using ADP as a substrate (for NTPDase1); identification of subtype-selective inhibitors, and development of a sensitive, reproducible method, a fluorescence polarization immunoassay, which allows the detection of NTPDase activity with its natural substrat, with fluorescence polarization (FP) readout, for inhibitor screening. Methods comparisons, overview. The evaluated methodology is generally applicable for ADP-, AMP- or GMP-producing enzymes. It enables the direct detection of the enzymatic reaction product ADP when using ATP as a substrate (for NTPDase2, NTPDase3, and NTPDase8) or of AMP upon using ADP as a substrate (for NTPDase1) [Fiene 2015]
Inhibitors (-) in Homo sapiens: ARL67156 [Lee 2018]; levamisole [Lee 2018]; PSB-POM141 (i.e. [TiW11CoO40]8-; i.e. [TiW11CoO40]8-; i.e. [TiW11CoO40]8-; i.e. [TiW11CoO40]8-) [Lee 2018]; Reactive blue 2 [Lee 2018]; theophylline [Lee 2018]
Ki in Homo sapiens: 0.00439 mM for 1-amino-4-[(naphthalen-1-yl)amino]-9,10-dioxo-9,10-dihydroanthracene-2-sulfonic acid (pH 7.5, 37°C, recombinant enzyme) [Fiene 2015]
IC50 in Homo sapiens: 0.00776 mM for 1-amino-4-[(naphthalen-1-yl)amino]-9,10-dioxo-9,10-dihydroanthracene-2-sulfonic acid (pH 7.5, 37°C, recombinant enzyme) [Fiene 2015]
KM in Homo sapiens: 0.0776 mM for ATP (pH 8.0, 37°C) [Leal 2005]; 0.107 mM for ADP (pH 8.0, 37°C) [Leal 2005]; Michaelis-Menten kinetics [Fiene 2015]; 0.017 mM for ATP (pH 7.5, 37°C, recombinant enzyme) [Fiene 2015]; 0.07 mM for ATP (pH 7.5, 37°C, recombinant enzyme) [Fiene 2015]; 0.075 mM for ATP (pH 7.5, 37°C, recombinant enzyme) [Fiene 2015]; 0.081-0.226 mM for ATP (pH 7.5, 37°C, recombinant enzyme) [Fiene 2015]; 0.0133 mM for N-[5-[4-carboxy-3-(3-oxo-9,9a-dihydro-3H-xanthen-9-yl)benzamido]pentyl]adenosine 5'-triphosphate (pH 6.5, temperature not specified in the publication, NTPDase3) [Lee 2018]; 0.0196 mM for N-[5-[4-carboxy-3-(3-oxo-9,9a-dihydro-3H-xanthen-9-yl)benzamido]pentyl]adenosine 5'-triphosphate (pH 6.5, temperature not specified in the publication, NTPDase1) [Lee 2018]; 0.0555 mM for N-[5-[4-carboxy-3-(3-oxo-9,9a-dihydro-3H-xanthen-9-yl)benzamido]pentyl]adenosine 5'-triphosphate (pH 6.5, temperature not specified in the publication, NTPDase2) [Lee 2018]; 0.105 mM for N-[5-[4-carboxy-3-(3-oxo-9,9a-dihydro-3H-xanthen-9-yl)benzamido]pentyl]adenosine 5'-triphosphate (pH 6.5, temperature not specified in the publication, NTPDase8) [Lee 2018]
kcat in Homo sapiens: 0.0225 s-1 for N-[5-[4-carboxy-3-(3-oxo-9,9a-dihydro-3H-xanthen-9-yl)benzamido]pentyl]adenosine 5'-triphosphate (pH 6.5, temperature not specified in the publication, NTPDase3) [Lee 2018]; 0.0387 s-1 for N-[5-[4-carboxy-3-(3-oxo-9,9a-dihydro-3H-xanthen-9-yl)benzamido]pentyl]adenosine 5'-triphosphate (pH 6.5, temperature not specified in the publication, NTPDase8) [Lee 2018]; 0.0494 s-1 for N-[5-[4-carboxy-3-(3-oxo-9,9a-dihydro-3H-xanthen-9-yl)benzamido]pentyl]adenosine 5'-triphosphate (pH 6.5, temperature not specified in the publication, NTPDase2) [Lee 2018]; 0.119 s-1 for N-[5-[4-carboxy-3-(3-oxo-9,9a-dihydro-3H-xanthen-9-yl)benzamido]pentyl]adenosine 5'-triphosphate (pH 6.5, temperature not specified in the publication, NTPDase1) [Lee 2018]
kcat/KM in Homo sapiens: 0.37 mM-1 s-1 for N-[5-[4-carboxy-3-(3-oxo-9,9a-dihydro-3H-xanthen-9-yl)benzamido]pentyl]adenosine 5'-triphosphate (pH 6.5, temperature not specified in the publication, NTPDase8) [Lee 2018]; 0.89 mM-1 s-1 for N-[5-[4-carboxy-3-(3-oxo-9,9a-dihydro-3H-xanthen-9-yl)benzamido]pentyl]adenosine 5'-triphosphate (pH 6.5, temperature not specified in the publication, NTPDase2) [Lee 2018]; 1.69 mM-1 s-1 for N-[5-[4-carboxy-3-(3-oxo-9,9a-dihydro-3H-xanthen-9-yl)benzamido]pentyl]adenosine 5'-triphosphate (pH 6.5, temperature not specified in the publication, NTPDase3) [Lee 2018]; 6.07 mM-1 s-1 for N-[5-[4-carboxy-3-(3-oxo-9,9a-dihydro-3H-xanthen-9-yl)benzamido]pentyl]adenosine 5'-triphosphate (pH 6.5, temperature not specified in the publication, NTPDase1) [Lee 2018]
Specific activity in Homo sapiens: 0.17 µmol/min/mg (recombinant chimeric mutant hu-ck ACR1,5) [Chiang 2008]; 2.33 µmol/min/mg (purified recombinant wild-type enzyme) [Chiang 2008]; 1020 µmol/min/mg (purified recombinant extracellular domain, pH 7.5, in presence of Ca2+) [Chiang 2008]; kidney purinergic nucleotide and nucleoside levels (nmol/g wet weight) in vehicle- and apyrase-treated mice at baseline 23.5 minutes of ischemia, and at 24 hours and 4 weeks after ischemia-reperfusion, overview [Roberts 2017]
Function in Homo sapiens: physiological function (the enzyme modulates insulin secretion by controlling activation of purinergic receptors) [Syed 2013]; physiological function (pharmacological inhibition by ARL 67156 or gene silencing of the endogenous ecto-nucleoside triphosphate diphosphohydrolase isoform 2 results in a 25% reduction in both ATP hydrolysis and ADP formation. NTPDase2 hydrolyzes ATP and generates sustainable ADP levels. Knocking down NTPDase2 potentiates the nanomolar ATP-induced intracellular calcium increase) [Ho 2013]; physiological function (ecto-nucleoside triphosphate diphosphohydrolase1 (NTPDase1, CD39) is a major ectonucleotidase that hydrolyzes proinflammatory ATP via ADP to AMP, which is subsequently converted by ecto-5'-nucleotidase (CD73) to immunosuppressive adenosine) [Lee 2018]; physiological function (occlusion of vein grafts (VGs) after bypass surgery due to thrombosis and intimal hyperplasia (IH) is a major clinical problem. Apyrases are enzymes that scavenge extracellular ATP and ADP and promote adenosine formation at sites of vascular injury and hence have potential to inhibit vein graft pathology. Recombinant soluble apyrase APT102 inhibits thrombosis and intimal hyperplasia in vein grafts without adversely affecting hemostasis or re-endothelialization. Effects of recombinant soluble human apyrase, APT102, on platelets, smooth muscle cells (SMCs), and endothelial cells (ECs) in vitro and thrombosis and IH in murine VGs from C57BL/6J male mice, overview. While potently inhibiting ADP-induced platelet aggregation and VG thrombosis, APT102 does not impair surgical hemostasis. APT102 does not directly inhibit SMC or EC proliferation, but significantly attenuates the effects of ATP on SMC and EC proliferation. APT102 significantly inhibits SMC migration, but does not inhibit EC migration, which may be mediated, at least in part, by inhibition of SMC, but not EC, migration by adenosine. At 4 weeks after surgery, IH is significantly less in VGs of APT102-treated mice than in control VGs. APT102 significantly inhibit cell proliferation in VGs, but does not inhibit re-endothelialization) [Ji 2017]; physiological function (differential effect of apyrase treatment and hCD39 overexpression on chronic renal fibrosis after ischemia-reperfusion injury (IRI), overview. Hydrolysis of ATP to adenosine diphosphate (ADP) by the ectonucleotidase CD39 (ENTPDase1) is an important step in reducing the proinflammatory effects of ATP CD39 also hydrolyses ADP to adenosine monophosphate (AMP), which is subsequently converted to adenosine by CD73 (5' ectonucleotidase). Augmenting CD39 activity is a potential therapy to improve both short- and long-term outcomes of IRI by reducing the extracellular concentration of proinflammatory ATP and promoting adenosine generation. hCD39 transgene expression in CD39Tg mice (C57BL/6 wild-type expressing human CD39) reduces ischemia-induced acute renal injury, but exacerbates chronic renal injury. Apyrase does not modify baseline ATP, ADP, AMP, adenosine or inosine levels, but reduces ATP, ADP, and AMP levels during ischemia. Apyrase attenuates the increase in A2BR mRNA levels at week 4 post-IRI) [Roberts 2017]
Localisation in Homo sapiens: membrane [Knowles 1983, Biederbick 2000, Uccelletti 2008, Fiene 2015]; lysosomal membrane [Biederbick 2000]; membrane (ectonucleotidase/ectoenzyme) [Kaczmarek 1996, Valenzuela 1996]; membrane (membrane-bound) [Kettlun 1994]; intracellular (associated with membrane) [Shi 2001]; cell surface (the enzyme contains two transmembrane domains and five apyrase conserved regions, ACRs. ACR1 is located near the N-terminal transmembrane domain, whereas ACR5 is located near the C-terminal transmembrane domain) [Chiang 2008]; membrane (the enzyme contains two transmembrane domains and five apyrase conserved regions, ACRs. ACR1 is located near the N-terminal transmembrane domain, whereas ACR5 is located near the C-terminal transmembrane domain) [Chiang 2008]; soluble [Rooklin 2012]; plasma membrane [Pelletier 2017]; extracellular [Ji 2017, Roberts 2017]
Source tissue in Homo sapiens: astrocytoma cell [Knowles 1983]; kidney [Knowles 1983, Valenzuela 1996, Roberts 2017]; kidney (mRNA found in this tissue) [Kaczmarek 1996]; lung (mRNA found in this tissue) [Kaczmarek 1996]; placenta (mRNA found in this tissue) [Kaczmarek 1996]; skeletal muscle (mRNA found in this tissue) [Kaczmarek 1996]; placenta [Valenzuela 1996, Kettlun 1994]; lymphocyte [Leal 2005]; adipose tissue [Syed 2013]; brain [Syed 2013]; esophagus [Syed 2013]; nasal mucosa [Syed 2013]; pancreas [Syed 2013]; pancreatic islet (highest expression) [Syed 2013]; parathyroid [Syed 2013]; pituitary gland [Syed 2013]; salivary gland [Syed 2013]; thyroid [Syed 2013]; keratinocyte (HaCaT keratinocyte) [Ho 2013]
Post-translational modification in Homo sapiens: glycoprotein [Kaczmarek 1996]; glycoprotein (interaction with concanavalin-A) [Kettlun 1994]
Variants in Homo sapiens: C10S 112% of wild-type ATPase activity, 105% of wild-type ADPase activity, residue responsible for dimer formation [Murphy 2002]; C10S/C501S 148% of wild-type ATPase activity, 133% of wild-type ADPase activity [Murphy 2002]; C10S/C501S/C509S 79% of wild-type ATPase activity, 77% of wild-type ADPase activity [Murphy 2002]; C10S/C509S 103% of wild-type ATPase activity, 99% of wild-type ADPase activity [Murphy 2002]; C501S 130% of wild-type ATPase activity, 130% of wild-type ADPase activity, site of modification by p-chloromercuriphenylsulfonic acid [Murphy 2002]; C501S/C509S 138% of wild-type ATPase activity, 134% of wild-type ADPase activity [Murphy 2002]; C509S 148% of wild-type ATPase activity, 155% of wild-type ADPase activity [Murphy 2002]; construction of a hu-ck ACR1,5 chimera in which the extracellular domain is anchored to the membrane by the two transmembrane domains of the chicken NTPDase8. The hu-ck ACR1,5 chimera is the first chimeric NTPDase reported that shows a resistance to membrane perturbation and substrate inactivation. The strengths of interaction of the respective transmembrane domain pairs of the human NTPDase2 and chicken NTPDase8 determine their different responses to membrane perturbation and substrate. The chimeric mutants all show highly reduced ATPase activities, overview. Catalysis at the active site in the extracellular domain of the hu-ck ACR1,5 chimera is no longer negatively affected by membrane perturbation in the lipid bilayer by detergent and temperature [Chiang 2008]; inactivation of apy-1 function by RNAi increased GFP expression fourfold with respect to control, which reflects an hsp-4 upregulation, indicating that loss of apy-1 may effectively cause endoplasmic reticulum stress [Uccelletti 2008]; construction of hCD39 transgene expressing CD39Tg mice from C57BL/6 wild-type expressing human CD39, hCD39 transgene expression in CD39Tg mice reduces ischemia-induced acute renal injury, but exacerbates chronic renal injury. In comparison with wild-type littermates, hCD39 transgenic mice are protected from acute renal injury at 24 hours, but have increased renal fibrosis at 4 weeks post-ischemia-reperfusion injury (IRI), hCD39 transgene expression is localized to the vascular endothelium at baseline and does not affect total renal nucleotide and nucleoside levels during ischemia. But hCD39 transgene is more widespread at 4 weeks post-IRI and is associated with higher renal adenosine levels at 4 weeks post-IRI compared with wild-type littermates [Roberts 2017]
Subunits in Homo sapiens: dimer crosslinking experiments [Murphy 2002]; x * 62000, recombinant soluble His-tagged secreted NTPDase2 extracellular domain, SDS-PAGE [Chiang 2008]; x * 53773, calculated from amino acid sequence [Pelletier 2017]
Molecular weight in Homo sapiens: 71000 Da [Biederbick 2000]; 78000 Da [Kaczmarek 1996]; 64000 Da (SDS-PAGE) [Valenzuela 1996, Kettlun 1994]; 60500 Da (radiation-inactivation, ADPase) [Kettlun 1994]; 62700 Da (radiation-inactivation, ATPase) [Kettlun 1994]; 62000 Da (x * 62000, recombinant soluble His-tagged secreted NTPDase2 extracellular domain, SDS-PAGE) [Chiang 2008]
pH optimum in Homo sapiens: 8 [Leal 2005]; 7.5 (assay at) [Chiang 2008, Fiene 2015]; 6.5 (assay at) [Lee 2018]; 7.4 (assay at) [Ji 2017]
Temperature optimum in Homo sapiens: 37 °C [Leal 2005]; 37 °C (native full-length enzyme) [Chiang 2008]; 62 °C (above, enzyme, recombinant soluble His-tagged secreted NTPDase2 extracellular domain) [Chiang 2008]; 37 °C (assay at) [Fiene 2015, Ji 2017]
Temperature range in Homo sapiens: 10-60 °C (native full-length enzyme) [Chiang 2008]; 30-62 °C (and above, recombinant soluble His-tagged secreted NTPDase2 extracellular domain) [Chiang 2008]
Stability in Homo sapiens: unstable to detergent Triton X-100 [Knowles 1983, Kettlun 1994]; inactivated by Tween 20 [Kettlun 1994]
Storage in Homo sapiens: 4°C, octylglucoside, stable [Kettlun 1994]; 4°C, purified recombinant extracellular domain, stable for several weeks [Chiang 2008]
Cloning in Homo sapiens: gene LALP70 cloned into the mammalian expression vector pCl-Neo, expression on the surface of COS-7 cells [Biederbick 2000]; CD39, expression in COS-7 cells [Kaczmarek 1996]; expression of mutant hu-ck ACR1,5 chimeric enzymes in HEK-293 cells, stable expression of soluble His-tagged secreted NTPDase2 extracellular domain in HEK-293 cells [Chiang 2008]; expressed in HEK-293T cells and COS-7 cells [Pelletier 2017]; recombinant expression of the isozyme in COS-7 cells [Fiene 2015]; recombinant expression of human enzyme in C57BL/6 mice [Roberts 2017]
Purification in Homo sapiens: partially [Valenzuela 1996]; reconstitution of enzyme in lipid vesicles is associated with a decrease in KM value of nearly an order of magnitude over the detergent-solubilized form, with a concomitant increase in both ADPase and ATPase catalytic efficiencies [Haller 2006]; recombinant His-tagged soluble NTPDase2 extracellular domain from HEK-293 cells by ammonium sulfate fractionation, ultrafiltration, nickel affinity chromatography, and gel filtration [Chiang 2008]
Application in Homo sapiens: medicine (enzyme in lipid vesicles effectively inhibits platelet aggregation when activated by ADP, collagen, or thrombin, and also promotes platelet disaggregation. Treatment with enzyme lipid vesicles preserves platelet counts after thromboplastin injection) [Haller 2006]; drug development (the NTPDase isozymes are targets for development of potent and selective drug-like NTPDase inhibitors) [Fiene 2015]; medicine (activation of CD39 has potential for treating inflammatory diseases, while inhibition is suggested as a strategy for the immunotherapy of cancer) [Lee 2018]; medicine (augmenting CD39 activity is a potential therapy to improve both short- and long-term outcomes of ischemia-reperfusion injury (IRI) by reducing the extracellular concentration of proinflammatory ATP and promoting adenosine generation. In mouse models of IRI, treatment with soluble CD39 (apyrase) or expression of a human CD39 (hCD39) transgene in mice (CD39Tg mice) reduce the severity of acute kidney injury (AKI) as evidenced by decreased serum creatinine and reduced tubular injury score at 24 hours) [Roberts 2017]
Names used in Homo sapiens: CD39 [Kaczmarek 1996, Lee 2018, Roberts 2017]; LALP1 [Shi 2001]; NTPDase 2 [Chiang 2008]; NTPDase2 [Chiang 2008, Ho 2013, Fiene 2015, Lee 2018]; nucleoside triphosphate diphosphohydrolase [Chiang 2008, Fiene 2015]; APY-1 [Uccelletti 2008]; Apyrase [Uccelletti 2008]; ENTPD3 [Syed 2013]; NTPDase3 [Syed 2013, Fiene 2015, Lee 2018]; SCAN-1 [Rooklin 2012]; soluble calcium-activated nucleotidase 1 [Rooklin 2012]; ENTPD2 [Ho 2013]; ecto-NTPDase [Pelletier 2017]; ectonucleotidase [Pelletier 2017, Roberts 2017]; NTPDase8 [Pelletier 2017, Lee 2018]; nucleoside triphosphate diphosphohydrolase-8 [Pelletier 2017]; NTPDase [Fiene 2015]; NTPDase1 [Fiene 2015, Lee 2018]; ecto-nucleoside triphosphate diphosphohydrolase1 [Lee 2018]; ecto-nucleoside triphosphate diphosphohydrolase2 [Lee 2018]; ecto-nucleoside triphosphate diphosphohydrolase3 [Lee 2018]; ecto-nucleoside triphosphate diphosphohydrolase8 [Lee 2018]; APT102 [Ji 2017]; soluble apyrase [Ji 2017]; 5' ectonucleotidase [Roberts 2017]; ENTPDase1 [Roberts 2017]; hCD39 [Roberts 2017]

References:
[Knowles 1983] Knowles, A.F.; Isler, R.E.; Reece, J.F. The common occurrence of ATP diphosphohydrolase in mammalian plasma membranes (1983), Biochim. Biophys. Acta, 731, 88-96.
[Biederbick 2000] Biederbick, A.; Kosan, C.; Kunz, J.; Elsaesser, H.P. First apyrase splice variants have different enzymatic properties (2000), J. Biol. Chem., 275, 19018-19024.
[Kaczmarek 1996] Kaczmarek, E.; Koziak, K.; Sevigny, J.; Siegel, J.B.; Anrather, J.; Beaudoin, A.R.; Bach, F.H.; Robson, S.C. Identification and characterization of CD39/vascular ATP diphosphohydrolase (1996), J. Biol. Chem., 271, 33116-33122.
[Valenzuela 1996] Valenzuela, M.A; Ketttlun, A.M.; Sandoval, S.; Garcia, L.; Mancilla, M.; Neckelmann, G.; Chayet, L.; Alvarez, A.; Cuevas, F.; Collados, L.; Espinosa, V.; Traverso-Cori, A.; Bravo, I.; Acevedo, C.G.; Aranda, E. Comparison of the biochemical properties, regulation and function of ATP diphosphohydrolase from human placenta and rat kidney (1996), Braz. J. Med. Biol. Res., 29, 589-597.
[Kettlun 1994] Kettlun, A.M.; Alvarez, A.; Quintar, R.; Valenzuela, M.A.; Collados, L.; Aranda, E.; Banda, A.; Chayet, L.; Chiong, M.; Mancilla, M.; Traverso-Cori, A. Human placental ATP-diphosphohydrolase: biochemical characterization, regulation and function (1994), Int. J. Biochem., 26, 437-448.
[Shi 2001] Shi, J.D.; Kukar, T.; Wang, C.Y.; Li, Q.Z.; Cruz, P.E.; Davoodi-Semiromi, A.; Yang, P.; Gu, Y.; Lian, W.; Wu, D.H.; She, J.X. Molecular cloning and characterization of a novel mammalian endo-apyrase (LALP1) (2001), J. Biol. Chem., 276, 17474-17478.
[Murphy 2002] Murphy, D.M.; Ivanenkov, V.V.; Kirley, T.L. Identification of cysteine residues responsible for oxidative cross-linking and chemical inhibition of human nucleoside-triphosphate diphosphohydrolase 3 (2002), J. Biol. Chem., 277, 6162-6169.
[Leal 2005] Leal, D.B.; Streher, C.A.; Neu, T.N.; Bittencourt, F.P.; Leal, C.A.; da Silva, J.E.; Morsch, V.M.; Schetinger, M.R. Characterization of NTPDase (NTPDase1; ecto-apyrase; ecto-diphosphohydrolase; CD39; EC 3.6.1.5) activity in human lymphocytes (2005), Biochim. Biophys. Acta, 1721, 9-15.
[Haller 2006] Haller, C.A.; Cui, W.; Wen, J.; Robson, S.C.; Chaikof, E.L. Reconstitution of CD39 in liposomes amplifies nucleoside triphosphate diphosphohydrolase activity and restores thromboregulatory properties (2006), J. Vasc. Surg., 43, 816-823.
[Chiang 2008] Chiang, W.C.; Knowles, A.F. Transmembrane domain interactions affect the stability of the extracellular domain of the human NTPDase 2 (2008), Arch. Biochem. Biophys., 472, 89-99.
[Uccelletti 2008] Uccelletti, D.; Pascoli, A.; Farina, F.; Alberti, A.; Mancini, P.; Hirschberg, C.B.; Palleschi, A.C. APY-1, a novel Caenorhabditis elegans apyrase involved in unfolded protein response signalling and stress responses (2008), Mol. Biol. Cell, 19, 1337-1345.
[Syed 2013] Syed, S.K.; Kauffman, A.L.; Beavers, L.S.; Alston, J.T.; Farb, T.B.; Ficorilli, J.; Marcelo, M.C.; Brenner, M.B.; Bokvist, K.; Barrett, D.G.; Efanov, A.M. Ectonucleotidase NTPDase3 is abundant in pancreatic beta-cells and regulates glucose-induced insulin secretion (2013), Am. J. Physiol. Endocrinol. Metab., 305, E1319-E1326.
[Rooklin 2012] Rooklin, D.W.; Lu, M.; Zhang, Y. Revelation of a catalytic calcium-binding site elucidates unusual metal dependence of a human apyrase (2012), J. Am. Chem. Soc., 134, 15595-15603.
[Ho 2013] Ho, C.L.; Yang, C.Y.; Lin, W.J.; Lin, C.H. Ecto-nucleoside triphosphate diphosphohydrolase 2 modulates local ATP-induced calcium signaling in human HaCaT keratinocytes (2013), PLoS ONE, 8, e57666.
[Pelletier 2017] Pelletier, J.; Salem, M.; Lecka, J.; Fausther, M.; Bigonnesse, F.; Sevigny, J. Generation and characterization of specific antibodies to the murine and human ectonucleotidase NTPDase8 (2017), Front. Pharmacol., 8, 115 .
[Fiene 2015] Fiene, A.; Baqi, Y.; Lecka, J.; Sevigny, J.; Mueller, C. Fluorescence polarization immunoassays for monitoring nucleoside triphosphate diphosphohydrolase (NTPDase) activity (2015), Analyst, 140, 140-148 .
[Lee 2018] Lee, S.Y.; Luo, X.; Namasivayam, V.; Geiss, J.; Mirza, S.; Pelletier, J.; Stephan, H.; Sevigny, J.; Mueller, C.E. Development of a selective and highly sensitive fluorescence assay for nucleoside triphosphate diphosphohydrolase1 (NTPDase1, CD39) (2018), Analyst, 143, 5417-5430 .
[Ji 2017] Ji, Y.; Adeola, O.; Strawn, T.L.; Jeong, S.S.; Chen, R.; Fay, W.P. Recombinant soluble apyrase APT102 inhibits thrombosis and intimal hyperplasia in vein grafts without adversely affecting hemostasis or re-endothelialization (2017), J. Thromb. Haemost., 15, 814-825 .
[Roberts 2017] Roberts, V.; Campbell, D.J.; Lu, B.; Chia, J.; Cowan, P.J.; Dwyer, K.M. The differential effect of apyrase treatment and hCD39 overexpression on chronic renal fibrosis after ischemia-reperfusion injury (2017), Transplantation, 101, e194-e204 .